Organism: Plasmodium falciparum 3D7
Source: Malaria Parasite Metabolic Pathways (MPMP)

Roles in the map and the genes that fill them:
- PF3D7_0933600: cytochrome b-c1 complex subunit 1, putative
- PF3D7_0523100
- PF3D7_1337000: mitochondrial intermediate peptidase, putative
- PF3D7_1320400: type I signal peptidase
- PF3D7_1119600
- PF3D7_1464900: ATP-dependent zinc metalloprotease FTSH, putative
- PF3D7_1239700: ATP-dependent zinc metalloprotease FTSH 1
- PF3D7_1414900: ATP-dependent protease, putative
- PF3D7_0307400
- PF3D7_0521800: afg1-like atpase, putative
- PF3D7_1446200: M17 leucyl aminopeptidase
- PF3D7_0812220: GTP-binding protein YihA3
- PF3D7_0829200: prohibitin, putative
- PF3D7_1014700: prohibitin 2, putative
- PF3D7_1209900: ABC transporter B family member 7, putative, ABCB7
- PF3D7_0413600: 26S protease regulatory subunit 6B, putative; 26S proteasome AAA-ATPase subunit RPT3

Pathway name: Enzyme involved in protein degradation within mitochondria

Category: Physiology > Mitochondrial functions
